Acylglycerol
KEGG compound C15590

Reactions
* ATP + Acylglycerol <=> ADP + Acyl-sn-glycerol 3-phosphate (R03754, EC 2.7.1.94)

Comment
* Generic compound in reaction hierarchy

Cross-references
* PubChem: 17396582
* ChEBI: 17408
